epsilon-Viniferin
KEGG compound C10289

Properties
- Formula: C28H22O6
- Exact mass: 454.1416
- Mol weight: 454.47

Classification
- Phytochemical compounds > Shikimate / acetate-malonate pathway derived compounds > Stilbenoids > Stilbenoid dimers, stilbenoid oligomers and bis(bibenzyl)s

Cross-references
- CAS: 62218-08-0
- PubChem: 12475
- KNApSAcK: C00002905
- NIKKAJI: J957.611H
